Biosynthesis of capsular polysaccharide in Streptococcus agalactiae

Organism: Streptococcus agalactiae (NCBI taxon 1311)
Biosynthetic class: saccharide
Locus: AF363055.1
Annotation: completeness unknown, quality questionable.

Compounds
- capsular polysaccharide: C49H82N2O39, 1322.4495 Da; SMILES CC(=O)N[C@@H]1[C@H](C[C@@](O[C@H]1[C@@H]([C@@H](CO)O)O)(C(=O)O)O[C@H]2[C@H]([C@H](O[C@H]([C@@H]2O)O[C@@H]3[C@H](O[C@@H]([C@@H]([C@H]3O)NC(=O)C)OC[C@@H]4[C@H]([C@@H]([C@H]([C@H](O4)O[C@H]5[C@H](O[C@H]([C@@H]([C@H]5O[C@H]6[C@@H]([C@H]([C@@H]([C@H](O6)CO)O)O)O)O)O[C@@H]7[C@H](O[C@H]([C@@H]([C@H]7O)O)O)CO)CO)O)O)O)CO)CO)O)O; database ids pubchem:3083207

Genes, in cluster order
- cpsD (AAL56360.1; 41 aa, + strand): CpsD
- cpsE (AAL56361.1; 449 aa, + strand): CpsE. predicted role: biosynthetic, additional; domains Bac_transf
- cpsF (AAL56362.1; 149 aa, + strand): CpsF
- cpsG (AAL56363.1; 157 aa, + strand): CpsG. predicted role: biosynthetic, additional; domains Glyco_tran_28_C
- cpsH (AAL56364.1; 381 aa, + strand): CpsH
- cpsI (AAL56365.1; 322 aa, + strand): CpsI. predicted role: biosynthetic, additional; domains Glycos_transf_2
- cpsJ (AAL56366.1; 52 aa, + strand): CpsJ. predicted role: biosynthetic, additional; domains Glycos_transf_2

References: PMID 11773119